Tiomolibdate choline (JAN/USAN)
KEGG drug D11915

## Properties
- Formula: MoS4. (C5H14NO)2
- Exact mass: 434.0088
- Mol weight: 432.56

## Efficacy
- Antidote (copper)

## Class
- Vitamin and mineral
- DG01692  Chelator

## Classification
- Anatomical Therapeutic Chemical (ATC) classification > A ALIMENTARY TRACT AND METABOLISM > A16 OTHER ALIMENTARY TRACT AND METABOLISM PRODUCTS > A16A OTHER ALIMENTARY TRACT AND METABOLISM PRODUCTS > A16AX Various alimentary tract and metabolism products > A16AX22 Tiomolibdic acid
- Drug groups > Vitamin and mineral > DG01692  Chelator > DG03249  Thiomolibdic acid

## Comment
- Copper-protein binding agent for the treatment of Wilson disease
- ATC code: A16AX22
- Chemical structure group: DG03249

## Cross-references
- CAS: 649749-10-0
- PubChem: 497620328
